Pathway figure: The KEGG calvin cycle and starch synthesis pathway for T
Paper: The Combination of RNA and Protein Profiling Reveals the Response to Nitrogen Depletion in Thalassiosira pseudonana. Jianbo Jian, et al. Sci Rep. 2017;7:8989. PMC5566445, F4

Caption: The KEGG calvin cycle and starch synthesis pathway for T. pseudonana during N depletion compared to N replete conditions (ND vs. NR). The serial number represent the related enzyme and the negative number indicate the down-expressed fold change of the genes (The opposite is up-expressed). The Inside the parentheses is the protein fold change.
